Caption: SLs and sugar signaling in biotic stress responses. Sugar localization is a critical factor in determining the host’s susceptibility or resistance to bio-aggressors. The allocation or sequestration of sugars is regulated by Sucrose Uptake Transporters (SUT), Sugar Transporter Proteins (STP), and SUGAR WILL BE EVENTUALLY EXPORTED TRANSPORTER (SWEET) that mediate fluxes between plant cells and the apoplast, as well as by Cell Wall Invertase (CWIN)-dependent sucrose hydrolysis into hexoses. High intracellular sugar levels activate the hexokinase (HXK)-dependent signaling pathway, which positively regulates phenylalanine ammonia-lyase (PAL) activity and flavonoid biosynthesis, leading to the production of antimicrobial compounds. Sugar signaling also lifts the Sucrose non fermenting Related Kinase1 (SnRK1)-dependent repression of the salicylic acid (SA) pathway. Both the SA and jasmonic acid (JA) defense pathways are simultaneously activated by CWIN-mediated hexose accumulation. Moreover, SL biosynthesis is induced by biotic stress. SL signaling, mediated via the D14–MAX2–SCF complex, can modulate the JA pathway in a species-dependent manner—stimulating it in dicotyledons (enhancing resistance) and inhibiting it in monocotyledons (promoting susceptibility). SL signaling is also involved in maintaining reactive oxygen species (ROS) homeostasis and contributing to detoxification mechanisms during plant stress responses. Arrows represent activation, blunt-ended lines indicate repression
Paper: Decoding the sugar–strigolactone crosstalk: new frontier in plant growth and stress resilience. Yuhui Wang, et al. Hortic Res. 2026 Jan;13(1). PMC12881860, F7
Pathway figure: SLs and sugar signaling in biotic stress responses
